CEP83 (Homo sapiens): relations recorded in PhosphoSitePlus

CEP83 has its phosphorylation controlled by TTBK2 [PMID 23911959, 31455668].